Isolated in Homo sapiens
Subsystem of Human-GEM, a genome-scale metabolic model of Homo sapiens. It holds 155 reactions and 509 genes.

reaction | equation | compartment | EC | gene rule | PMID
cocaine benzoylhydrolase | cocaine + H2O → benzoate + ecgonine-methyl ester + H+ | cytosol | 3.1.1.1, 3.1.1.84, 3.1.1.56 | CES5A or CES3 or CES2 or CES1 | -
cocaine benzoylhydrolase | cocaine + H2O → benzoate + ecgonine-methyl ester + H+ | endoplasmic reticulum | 3.1.1.84 | CES2 | -
arylacetamide deacetylase (ecgonine-methyl ester) | ecgonine-methyl ester + H2O → ecgonine + H+ + methanol | endoplasmic reticulum | 3.1.1.3 | AADAC | -
8-peroxy-docosahexaenoate to DHA conversion | 8-peroxy-docosahexaenoate + H+ ⇌ DHA + O2- | cytosol | - | - | 10694406
7-peroxy-docosahexaenoate to DHA conversion | 7-peroxy-docosahexaenoate + H+ ⇌ DHA + O2- | cytosol | - | - | 10694406
11-peroxy-docosahexaenoate to DHA conversion | 11-peroxy-docosahexaenoate + H+ ⇌ DHA + O2- | cytosol | - | - | 10694406
14-peroxy-docosahexaenoate to DHA conversion | 14-peroxy-docosahexaenoate + H+ ⇌ DHA + O2- | cytosol | - | - | 10694406
16-peroxy-docosahexaenoate to DHA conversion | 16-peroxy-docosahexaenoate + H+ ⇌ DHA + O2- | cytosol | - | - | 10694406
17-peroxy-docosahexaenoate to DHA conversion | 17-peroxy-docosahexaenoate + H+ ⇌ DHA + O2- | cytosol | - | - | 10694406
DHA to 11-peroxy-docosahexaenoate conversion to 4-hydroperoxy-H4-neuroprostane | 2 DHA + 3 O2 → 11-peroxy-docosahexaenoate + 4-hydroperoxy-H4-neuroprostane + H+ | cytosol | - | - | 12088281, 10694406
4-hydroperoxy-H4-neuroprostane to 4-hydroxy-D4-neuroprostane conversion | 4-hydroperoxy-H4-neuroprostane + 2 H+ ⇌ 4-hydroxy-D4-neuroprostane + H2O | cytosol | - | - | 12088281, 10694406
4-hydroperoxy-H4-neuroprostane to 4-hydroxy-E4-neuroprostane conversion | 4-hydroperoxy-H4-neuroprostane + 2 H+ ⇌ 4-hydroxy-E4-neuroprostane + H2O | cytosol | - | - | 12088281, 10694406
DHA to 11-peroxy-docosahexaenoate conversion to 7-hydroperoxy-H4-neuroprostane | 2 DHA + 3 O2 → 11-peroxy-docosahexaenoate + 7-hydroperoxy-H4-neuroprostane + H+ | cytosol | - | - | 12088281, 10694406
7-hydroperoxy-H4-neuroprostane to 7-hydroxy-E4-neuroprostane conversion | 7-hydroperoxy-H4-neuroprostane + ascorbate ⇌ 7-hydroxy-E4-neuroprostane + dehydroascorbic acid + H2O | cytosol | - | - | 10694406, 12088281
7-hydroperoxy-H4-neuroprostane to 7-hydroxy-D4-neuroprostane conversion | 7-hydroperoxy-H4-neuroprostane + ascorbate ⇌ 7-hydroxy-D4-neuroprostane + dehydroascorbic acid + H2O | cytosol | - | - | 12088281, 10694406
10-hydroperoxy-H4-neuroprostane to 10-hydroxy-E4-neuroprostane conversion | 10-hydroperoxy-H4-neuroprostane + ascorbate ⇌ 10-hydroxy-E4-neuroprostane + dehydroascorbic acid + H2O | cytosol | - | - | 12088281, 10694406
10-hydroperoxy-H4-neuroprostane to 10-hydroxy-D4-neuroprostane conversion | 10-hydroperoxy-H4-neuroprostane + ascorbate ⇌ 10-hydroxy-D4-neuroprostane + dehydroascorbic acid + H2O | cytosol | - | - | 12088281, 10694406
11-hydroperoxy-H4-neuroprostane to 11-hydroxy-E4-neuroprostane conversion | 11-hydroperoxy-H4-neuroprostane + ascorbate ⇌ 11-hydroxy-E4-neuroprostane + dehydroascorbic acid + H2O | cytosol | - | - | 10694406, 12088281
11-hydroperoxy-H4-neuroprostane to 11-hydroxy-D4-neuroprostane conversion | 11-hydroperoxy-H4-neuroprostane + ascorbate ⇌ 11-hydroxy-D4-neuroprostane + dehydroascorbic acid + H2O | cytosol | - | - | 12088281, 10694406
13-hydroperoxy-H4-neuroprostane to 13-hydroxy-E4-neuroprostane conversion | 13-hydroperoxy-H4-neuroprostane + ascorbate ⇌ 13-hydroxy-E4-neuroprostane + dehydroascorbic acid + H2O | cytosol | - | - | 12088281, 10694406
14-hydroperoxy-H4-neuroprostane to 14-hydroxy-E4-neuroprostane conversion | 14-hydroperoxy-H4-neuroprostane + ascorbate ⇌ 14-hydroxy-E4-neuroprostane + dehydroascorbic acid + H2O | cytosol | - | - | 12088281, 10694406
14-hydroperoxy-H4-neuroprostane to 14-hydroxy-D4-neuroprostane conversion | 14-hydroperoxy-H4-neuroprostane + ascorbate ⇌ 14-hydroxy-D4-neuroprostane + dehydroascorbic acid + H2O | cytosol | - | - | 12088281, 10694406
20-hydroperoxy-H4-neuroprostane to 20-hydroxy-D4-neuroprostane conversion | 20-hydroperoxy-H4-neuroprostane + ascorbate ⇌ 20-hydroxy-D4-neuroprostane + dehydroascorbic acid + H2O | cytosol | - | - | 12088281, 10694406
20-hydroperoxy-H4-neuroprostane to 20-hydroxy-E4-neuroprostane conversion | 20-hydroperoxy-H4-neuroprostane + ascorbate ⇌ 20-hydroxy-E4-neuroprostane + dehydroascorbic acid + H2O | cytosol | - | - | 12088281, 10694406
DHA to 10-hydroperoxy-H4-neuroprostane conversion | 2 DHA + 3 O2 → 10-hydroperoxy-H4-neuroprostane + 14-peroxy-docosahexaenoate + H+ | cytosol | - | - | 12088281, 10694406
DHA to 11-hydroperoxy-H4-neuroprostane conversion | 2 DHA + 3 O2 → 11-hydroperoxy-H4-neuroprostane + 7-peroxy-docosahexaenoate + H+ | cytosol | - | - | 12088281, 10694406
DHA to 13-hydroperoxy-H4-neuroprostane conversion | 2 DHA + 3 O2 → 13-hydroperoxy-H4-neuroprostane + 17-peroxy-docosahexaenoate + H+ | cytosol | - | - | 12088281, 10694406
13-hydroperoxy-H4-neuroprostane to 13-hydroxy-D4-neuroprostane conversion | 13-hydroperoxy-H4-neuroprostane + 2 H+ ⇌ 13-hydroxy-D4-neuroprostane + H2O | cytosol | - | - | 12088281, 10694406
DHA to 14-peroxy-docosahexaenoate conversion | 2 DHA + 3 O2 → 14-peroxy-docosahexaenoate + 17-hydroperoxy-H4-neuroprostane + H+ | cytosol | - | - | 12088281, 10694406
17-hydroperoxy-H4-neuroprostane to 17-hydroxy-E4-neuroprostane conversion | 17-hydroperoxy-H4-neuroprostane + 2 H+ ⇌ 17-hydroxy-E4-neuroprostane + H2O | cytosol | - | - | 12088281, 10694406
17-hydroperoxy-H4-neuroprostane to 17-hydroxy-D4-neuroprostane conversion | 17-hydroperoxy-H4-neuroprostane + 2 H+ ⇌ 17-hydroxy-D4-neuroprostane + H2O | cytosol | - | - | 12088281, 10694406
DHA to 16-peroxy-docosahexaenoate conversion | 2 DHA + 3 O2 → 16-peroxy-docosahexaenoate + 20-hydroperoxy-H4-neuroprostane + H+ | cytosol | - | - | 12088281, 10694406
10-peroxy-docosahexaenoate to 14-hydroperoxy-H4-neuroprostane conversion | 10-peroxy-docosahexaenoate + ascorbate + O2 → 14-hydroperoxy-H4-neuroprostane + monodehydroascorbate | cytosol | - | - | 12088281, 10694406
Dextrin 6-alpha-D-glucanohydrolase | dextrin + H2O → dextrin(n-1) + glucose | cytosol | 3.2.1.3, 3.2.1.10 | SI or KANSL3 or MGAM | -
Isomaltose 6-alpha-D-glucanohydrolase | H2O + isomaltose → 2 glucose | extracellular | 3.2.1.10 | SI | 17194452
fructosamine 3 kinase (1-deoxy-1-(N6-lysino)-D-fructose) | 1-deoxy-1-(N6-lysino)-D-fructose + ATP ⇌ ADP + fructoselysine-3-phosphate + H+ | cytosol | 2.7.1.- | FN3K | 11016445
fructoseglycine-ketone-3-phosphate to fructoseglycine conversion | ADP + fructoseglycine-ketone-3-phosphate + H+ ⇌ ATP + fructoseglycine | cytosol | 2.7.1.- | FN3KRP or FN3K or FGGY | 11016445
neurolysin (neurotensin) | H2O + neurotensin → neurotensin 1-10 + neurotensin 11-13 | cytosol | 3.4.24.16 | NLN | 11284698, 9257187, 8869556
thimet oligopeptidase (dynorphin A-(1-8)) | dynorphin A-(1-8) + H2O → dynorphin A-(1-5) + dynorphin A-(6-8) | cytosol | 3.4.24.15 | THOP1 | 11284698, 8373360
L-iditol:NAD+ 2-oxidoreductase | H+ + L-sorbose + NADH ⇌ L-iditol + NAD+ | cytosol | 1.1.1.14 | SORD | 6870831
2',3'-Cyclic UMP 3'-nucleotidohydrolase | 2,3-cyclic-UMP + H2O → 3-UMP + H+ | cytosol | 3.1.4.37 | CNP | 12225906
tripeptidyl peptidase (neuromedin B) | H2O + neuromedin B → neuromedin B(1-3) + neuromedin B(4-10) | cytosol | 3.4.14.9 | TPP1 | 12038963
carboxypeptidase A (neuromedin N) | H2O + neuromedin N → leucine + neuromedin N(1-4) | cytosol | 3.4.17.1, 3.4.17.15 | CPA1 or CPA2 or CPA5 or CPA3 or CPA6 | 1309362
catechol O-methyltransferase (hippurate) | hippurate + SAM → H+ + O-methylhippurate + SAH | cytosol | 2.1.1.6 | COMT or TOMT | 4436409
tissue kallikrein (somatostatin) | 2 H2O + somatostatin → alanine + glycine + somatostatin fragment 3-14 | cytosol | 3.4.21.35 | KLK1 or KLK2 | 9355730
thyrotropin releasing hormone degrading enzyme (TRH) | H2O + TRH → 5-oxoproline + histidyl-prolinamide | cytosol | 3.4.19.6 | TRHDE | 10491199
angiotensin I converting enzyme (N-acetyl-seryl-aspartyl-lysyl-proline) | H2O + N-acetyl-seryl-aspartyl-lysyl-proline → lysyl-proline + N-acetyl-seryl-aspartate | cytosol | 3.4.15.1 | ACE | 11244003
angiotensin I converting enzyme (beta-casomorphin) | beta-casomorphin + H2O → beta-casomorphin (1-6) + isoleucine | cytosol | 3.4.17.23 | ACE2 | 10969042, 11815627
angiotensin I converting enzyme (neocasomorphin) | H2O + neocasomorphin → isoleucine + neocasomorphin (1-5) | cytosol | 3.4.17.23 | ACE2 | 10969042, 11815627
angiotensin I converting enzyme (apelin-13) | apelin-13 + H2O → apelin-(1-12) + phenylalanine | cytosol | 3.4.17.23 | ACE2 | 11815627, 10969042, 11384769
chymase (kinetensin) | 2 H2O + kinetensin → kinetensin 1-7 + leucine + phenylalanine | cytosol | 3.4.21.39 | CMA1 | 1800960
carboxypeptidase A (kinetensin) | H2O + kinetensin → kinetensin 1-8 + leucine | cytosol | 3.4.17.1, 3.4.17.15 | CPA1 or CPA2 or CPA5 or CPA3 or CPA6 | 1800960
tryptase (kinetensin) | 2 H2O + kinetensin → kinetensin 1-3 + kinetensin 4-8 + leucine | extracellular | 3.4.21.59 | TPSD1 or TPSAB1 or TPSB2 | 1800960
P1,P4-bis(5'-guanosyl)-tetraphosphate guanylylhydrolase | H2O + P1,P4-bis(5-guanosyl)-tetraphosphate → GMP + GTP + 2 H+ | cytosol | 3.6.1.17 | NUDT2 | -
[1,4-(N-Acetyl-beta-D-glucosaminyl)]n glycanohydrolase | chitin + H2O → chitin(n-1) + N-acetylglucosamine | cytosol | 3.2.1.14 | MANSC1 or CHIT1 or CHIA | -
N-acetylglucosamine-1-phosphodiester alpha-N-acetylglucosaminidase | glycoprotein-N-acetyl-D-glucosaminyl-phospho-D-mannose + H2O ⇌ glycoprotein-phospho-D-mannose + N-acetylglucosamine | cytosol | 3.1.4.45 | NAGPA | -
NAD+:poly(adenosine diphosphate D-ribose)ADP-D-ribosyltransferase | (ADP-D-ribosyl)n-acceptor + NAD+ ⇌ (ADP-D-ribosyl)n+1-acceptor + H+ + nicotinamide | cytosol | 2.4.2.30 | (TNKS2 and TNKS) or PARP3 or PARP12 or PARP4 or ZC3HAV1 or PARP11 or PARP2 or PARP6 or PARP9 or PARP16 or PARP1 or PARP8 or TIPARP or PARP14 or PARP15 or PARP10 | -
Ubiquitin-C-terminal-thiolester hydrolase | H2O + ubiquitin C terminal thiolester → H+ + thiol + ubiquitin | cytosol | 3.4.19.12 | USP2 or USP28 or USP36 or USP13 or OTUD5 or USP33 or CYLD or USP40 or USP48 or USP14 or USP11 or USP10 or USP31 or USP42 or USP46 or USP5 or USP4 or USP9Y or USP34 or USP35 or USP45 or STAMBP or USP22 or USP9X or USP6 or USP29 or USP26 or USP30 or USP15 or USP37 or USP44 or USP20 or STAMBPL1 or USP8 or USP3 or USP21 or USP12 or USP43 or USP25 or USP16 or USP41P or USP24 or USP1 or USP49 or USP38 or USP47 or USP32 or USP19 or USP18 or USP7 or USP17L2 or USP17L5 or USP17L30 or USP17L26 or USP17L25 or USP17L28 or USP17L29 or USP17L24 or USP17L27 or USP51 or USP17L22 or USP27X | -
E2 ubiquitin-conjugating enzyme ([protein]-L-lysine) | [protein]-L-lysine + ATP + ubiquitin → [protein]-N-ubiquityllysine + AMP + PPi | cytosol | 2.3.2.23, 2.3.2.27, 6.2.1.45 | (RNF40 and RNF20) or (UBA2 and SAE1) or (RNF2 and RING1) or HECW1 or MYCBP2 or MYLIP or UBE3C or RNF216 or UBR7 or RNF14 or UBR2 or UBA6 or RNF19A or NEDD4L or NEDD4 or RNF126 or RAD18 or HLTF or UBE2D1 or CHFR or MKRN2 or UBE2T or UBE2A or UBE2K or ITCH or UBE2D4 or CNOT4 or RNF13 or HACE1 or HUWE1 or BRAP or MUL1 or RNF31 or HECTD1 or MARCHF2 or CDC34 or CCNB1IP1 or RNF125 or MIB1 or MID1 or MGRN1 or STUB1 or UBE2I or HERC1 or UBE2W or UBR5 or CBLL1 or UBE2R2 or NEURL1 or UBE2S or RNF167 or SMURF2 or UBE2D3 or UBE4A or CBL or RNF8 or RNF130 or UBE3A or CBLB or FANCL or BIRC6 or RNF19B or RNF146 or UBE2B or TRIM32 or RBBP6 or WWP1 or HECTD3 or UBR4 or HERC2 or UBE2M or UBE4B or UBA1 or UBE2D2 or TRAF7 or TRIM5 or UBE2G1 or RNF128 or MKRN1 or RNF138 or MDM2 or MARCHF7 or RNF144B or BARD1 or HECW2 or HERC3 or RNF185 or MARCHF9 or UBE2Q2 or CBLC or COP1 or UBR3 or MARCHF4 or UBA3 or MARCHF1 or MARCHF6 or RNF217 or SHPRH or UHRF2 or LRSAM1 or HERC4 or UBE3B or RNF144A or TRIP12 or TRIM11 or SH3RF1 or SH3RF2 or UBE2L6 or TRIM63 or UBE2Z or UBR1 or AMFR or UBE2J2 or UBE2Q1 or SYVN1 or ZSWIM2 or RNF149 or RNF25 or RCHY1 or RNF123 or RNF180 or HECTD2 or MARCHF8 or RAG1 or RNF187 or RFWD3 or UBE2E3 or UBE2E1 or RNF139 or SH3RF3 or MARCHF10 or MARCHF3 or UBE2C or CBLL2 or UBE2O or RNF152 or UBE2U or UBE2N or MKRN3 or ZNRF2 or RNF182 or PJA1 or SIAH2 or RNF41 or UBA7 or UBE2E2 or TTC3 or MARCHF11 or UBE2F or UBE2G2 or PRKN or UBE2L3 or ZNRF1 or UBE2H or NHLRC1 or RNF133 or SIAH1 or TRIM33 or MIB2 or TOPORS or MARCHF5 or WWP2 or SMURF1 or UBE2J1 or DZIP3 or PJA2 or RNF5 or NEURL1B or UBE2QL1 or RNF103 or RNF115 or UHRF1 | -
Peptidylproline cis-trans-isomerase | peptidylproline-(omega=0) ⇌ peptidylproline-(omega=180) | cytosol | 5.2.1.8 | (PPIE and PPWD1 and PPIL1 and PPIL3) or FKBP4 or FKBP6 or FKBP7 or FKBP1A or FKBP5 or PPIL2 or FKBP3 or PIN4 or FKBP8 or FKBP14 or PPIF or NKTR or FKBP1B or FKBP9 or PIN1 or PPIL4 or FKBP11 or PPIG or FKBP10 or CWC27 or PPIB or PPIC or PPID or PPIH or FKBP2 or PPIA or PPIAL4G or PPIAL4A or PPIAL4C or PPIAL4E | -
Acetyl-CoA:histone acetyltransferase | CoA + H+ + histone-N6-acetyl-L-lysine ⇌ acetyl-CoA + histone-L-lysine | cytosol | 2.3.1.48 | (CREBBP and NCOA3) or KAT6A or NCOA1 or EP300 or KAT8 or KAT2A or KAT2B or GTF3C4 or HAT1 or CDY2B or CLOCK or KAT7 or KAT6B or CDY1 or CDY1B or KAT5 or CDY2A | -
Acetyl-CoA:arylamine N-acetyltransferase | acetanilide + CoA ⇌ acetyl-CoA + aniline | cytosol | 2.3.1.5 | NAT2 or NAT1 | -
Protein-glutamine:amine gamma-glutamyltransferase | [protein]-L-glutamine + alkylamine → [protein]-N5-alkylglutamine + NH4+ | cytosol | 2.3.2.13 | TGM1 or TGM5 or F13A1 or TGM3 or F13B or TGM7 or TGM4 or TGM6 or TGM2 | -
P1,P3-bis(5'-adenosyl)-triphosphate adenylohydrolase | apppA + H2O → ADP + AMP + 2 H+ | cytosol | 3.6.1.29 | FHIT | -
S-palmitoylprotein hydrolase | H2O + S-palmitoylprotein → [protein]-L-cysteine + H+ + palmitate | cytosol | 3.1.2.22 | PPT1 or EGFL8 | -
DNA-6-O-methylguanine:protein-L-cysteine S-methyltransferase | [protein]-L-cysteine + DNA containing 6-O-methylguanine → [protein]-S-methyl-L-cysteine + DNA containing guanine | cytosol | 2.1.1.63 | MGMT | 34982531
S-Adenosyl-L-methionine:protein-L-isoaspartate O-methyltransferase | [protein]-L-isoaspartate-methyl ester + H+ + SAH ⇌ [protein]-L-isoaspartate + SAM | cytosol | 2.1.1.77 | PCMT1 | -
NADPH:ferricytochrome oxidoreductase | 2 ferrocytochrome C + H+ + NADP+ ⇌ 2 ferricytochrome C + NADPH | cytosol | 1.6.2.4 | POR | -
prolyl endopeptidase (oxytocin) | H2O + oxytocin → glycinamide + H+ + oxytocin 1-8 | cytosol | 3.4.21.26 | PREP | -
ATP:rhodopsin phosphotransferase | ATP + rhodopsin → ADP + phosphorhodopsin | cytosol | 2.7.11.14 | GRK7 or GRK1 | -
S-Adenosyl-L-methionine:thiopurine S-methyltransferase | 6-methylmercaptopurine + H+ + SAH ⇌ SAM + thiopurine | cytosol | 2.1.1.67 | TPMT | -
alpha-tubulin:L-tyrosine ligase (ADP-forming) | ADP + alpha tubulin + H+ + Pi ⇌ ATP + detyrosinated alpha-tubulin + tyrosine | cytosol | 6.3.2.25 | TTL or BRPF1 | -
Polynucleotide 3'-phosphohydrolase | 3-phosphopolynucleotide + H2O → Pi + polynucleotide | cytosol | 3.1.3.32 | PNKP | -
5'-Phosphopolynucleotide 5'-phosphohydrolase | 5-phosphopolynucleotide + H2O → Pi + polynucleotide | cytosol | 3.1.3.33 | RNGTT | -
GTP:mRNA guanylyltransferase | (5)ppPur-mRNA + GTP → G(5)pppR-RNA + PPi | cytosol | 2.7.7.50 | RNGTT | -
S-adenosyl-L-methionine:mRNA (guanine-N7-)-methyltransferase | G(5)pppR-RNA + SAM ⇌ m7G(5')pppR-RNA + SAH | cytosol | 2.1.1.56 | RNMT | -
cap methyltransferase (m7G(5')pppRm-RNA (mRNA containing a 2'-O-methylpurine cap)) | H+ + m7G(5')pppRm-RNA (mRNA containing a 2'-O-methylpurine cap) + SAH ⇌ m7G(5')pppR-RNA + SAM | cytosol | 2.1.1.57 | CMTR1 | -
S-Adenosyl-L-methionine:mRNA (2'-O-methyladenosine-N6-)-methyltransferase | H+ + m7G(5')pppm6Am (mRNA containing an N6,2'-O-dimethyladenosine cap) + SAH ⇌ m7G(5')pppAm + SAM | cytosol | 2.1.1.62 | METTL3 | -
Tetradecanoyl-CoA:glycylpeptide N-tetradecanoyltransferase | CoA + N-tetradecanoylglycylpeptide ⇌ glycylpeptide + myristoyl-CoA | cytosol | 2.3.1.97 | NMT1 or NMT2 | -
Nomega,Nomega'-dimethyl-L-arginine dimethylamidohydrolase | H2O + NG,NG-dimethyl-L-arginine → citrulline + dimethylamine | cytosol | 3.5.3.18 | DDAH1 | -
N,N,N-trimethylamine,NADPH:oxygen oxidoreductase (N-oxide-forming) | NADPH + O2 + trimethylamine → H2O + NADP+ + trimethylamine-N-oxide | cytosol | 1.14.13.8 | FMO3 or FMO1 or FMO4 or FMO2 or FMO5 | -
N-Acyl-O-acetylneuraminate O-acetylesterase | H2O + N-acetyl-O-acetylneuraminate → acetate + H+ + N-acetylneuraminate | cytosol | 3.1.1.53 | SIAE | -
tRNA-guanosine34:queuine tRNA-D-ribosyltransferase | guanine + tRNA-queuine ⇌ queuine + tRNA-guanine | cytosol | 2.4.2.29 | QTRT2 or QTRT1 | -
S-Adenosyl-L-methionine:tRNA guanine N2-methyltransferase | H+ + SAH + tRNA containing N2-methylguanine ⇌ SAM + tRNA-guanine | cytosol | 2.1.1.214, 2.1.1.215, 2.1.1.216 | TRMT11 or TRMT1 | -
S-Adenosyl-L-methionine:tRNA guanine N7-methyltransferase | SAH + tRNA containing N7-methylguanine ⇌ SAM + tRNA-guanine | cytosol | 2.1.1.33 | METTL1 | -
S-adenosyl-L-methionine:tRNA 5-methylaminomethyl-2-thiouridine methyltransferase | H+ + SAH + tRNA containing 5-methylaminomethyl-2-thiouridylate ⇌ SAM + tRNA containing 5-aminomethyl-2-thiouridine | cytosol | 2.8.1.- | TRMU | -
Aminoacyl-tRNA aminoacylhydrolase | H2O + N-substituted aminoacyl tRNA → N-substituted amino acid + tRNA | cytosol | 3.1.1.29 | PTRH2 or MRPL58 or PTRH1 | -
delta2-isopentenyl-diphosphate:tRNA isopentenyltransferase | dimethylallyl-PP + tRNA → PPi + tRNA containing 6-isopentenyladenosine | cytosol | 2.5.1.75 | TRIT1 | -
tRNA-uridine uracilmutase | tRNA-pseudouridine ⇌ tRNA-uridine | cytosol | 5.4.99.12 | PUS1 | -
arsenite methyltransferase (arsenite) | arsenite + SAM ⇌ H+ + methylarsonate + SAH | cytosol | 2.1.1.137 | AS3MT | -
ATP:beta-adrenergic-receptor phosphotransferase | [beta-adrenergic-receptor] + ATP + H+ → ADP + phospho-[beta adrenergic receptor] | cytosol | 2.7.11.15 | GRK3 or GRK2 | -
N-Acetylmuramoyl-Ala amidohydrolase | H2O + N-acetylmuramoyl-ala → alanine + N-acetylmuramate | cytosol | 3.5.1.28 | PGLYRP1 or PGLYRP3 or PGLYRP2 or PGLYRP4 | -
N4-(beta-N-Acetyl-D-glucosaminyl)-L-asparagine amidohydrolase | H2O + N4-(acetyl-beta-D-glucosaminyl)asparagine → aspartate + H+ + N-acetyl-beta-D-glucosaminylamine | cytosol | 3.5.1.26 | AGA | -
N-linked-glycopeptide-(N-acetyl-beta-D-glucosaminyl)-L-asparagine amidohydrolase | 4-N-(n-acetyl-D-glucosaminyl)-protein + H2O → N-acetyl-beta-D-glucosaminylamine + peptide-L-aspartate | cytosol | 3.5.1.52 | NGLY1 | -
Peptide-L-aspartate,2-oxoglutarate:oxygen oxidoreductase (3-hydroxylating) | AKG + O2 + peptide-L-aspartate → CO2 + peptide-3-hydroxy-L-aspartate + succinate | cytosol | 1.14.11.16 | HIF1AN or ASPH | -
Indole-3-acetamide amidohydrolase | (indol-3-yl)acetamide + H2O → H+ + indoleacetate + NH3 | cytosol | 3.5.1.4 | FAAH2 | -
ATP:[3-methyl-2-oxobutanoate dehydrogenase (lipoamide)] phosphotransferase | 3-methyl-2-oxobutanoate-dehydrogenase-phosphate + ADP ⇌ 3-methyl-2-oxobutanoate-dehydrogenase + ATP + H+ | cytosol | 2.7.11.4 | BCKDK | -
sn-Glycero-3-phospho-1-inositol inositolphosphohydrolase | H2O + sn-glycero-3-phospho-1-inositol → glycerol + H+ + inositol-1-phosphate | cytosol | 3.1.4.43 | GDPD2 or ANXA3 | -
1-(sn-glycero-3-phospho)-1D-myo-inositol glycerophosphohydrolase | H2O + sn-glycero-3-phospho-1-inositol → H+ + inositol + sn-glycerol-3-phosphate | cytosol | 3.1.4.44 | GDE1 | -
NADH:(quinone-acceptor) oxidoreductase | H+ + NADH + vitamin K ⇌ NAD+ + reduced vitamin K | cytosol | 1.6.5.2 | NQO2 or NQO1 | -
L-arginyl-tRNA(Arg):protein arginyltransferase | H+ + L-arginyl-protein + tRNA(arg) ⇌ [protein] + L-arginyl-tRNA(arg) | cytosol | 2.3.2.8 | ATE1 | -
[peptide]-glycine,ascorbate:oxygen oxidoreductase (2-hydroxylating) | ascorbate + O2 + peptidylglycine → dehydroascorbic acid + H2O + peptidylamidoglycolate | cytosol | 1.14.17.3 | PAM | -
L-Glutaminyl-peptide gamma-gluramyltransferase (cyclizing) | L-glutaminyl-peptide → 5-oxoprolyl-peptide + NH3 | cytosol | 2.3.2.5 | QPCT | -
methionine sulfoxide reductase A (peptide-L-methionine-(S)-S-oxide) | H2O + oxidized thioredoxin + peptide-L-methionine ⇌ peptide-L-methionine-(S)-S-oxide + thioredoxin | cytosol | 1.8.4.11 | MSRA | -
protein-L-lysine:oxygen 6-oxidoreductase (deaminating) | H2O + O2 + peptidyl-L-lysyl-peptide → H2O2 + NH4+ + peptidyl-allysyl-peptide | cytosol | 1.4.3.13 | LOX or LOXL2 | -
RNA-3'-phosphate:RNA ligase (cyclizing, AMP-forming) | ATP + RNA-3-terminal-phosphate → AMP + PPi + RNA-terminal-2,3-cyclic-phosphate | cytosol | 6.5.1.4 | RTCA | -
N-acetylglucosamine-1-phosphate transferase subunits alpha and beta | lysosomal-enzyme-D-mannose + UDP-N-acetylglucosamine ⇌ lysosomal-enzyme-N-acetyl-D-glucosaminyl-phospho-D-mannose + UMP | cytosol | 2.7.8.17 | GNPTAB | -
diphthamide biosynthesis (peptide-2-[3-carboxy-3-(methylammonio)propyl]-L-histidine) | H+ + peptide-2-[3-carboxy-3-(methylammonio)propyl]-L-histidine + SAH ⇌ peptide-2-(3-carboxy-3-aminopropyl)-L-histidine + SAM | cytosol | 2.1.1.98 | DPH5 | -
5-methyltetrahydrofolate-homocysteine methyltransferase reductase | 2 [methionine synthase]-cob(II)alamin + NADPH + 2 SAM ⇌ 2 [methionine synthase]-methylcob(I)alamin + H+ + NADP+ + 2 SAH | cytosol | 1.16.1.8 | MTRR | -
Formyl-L-methionyl peptide amidohydrolase | formyl-L-methionyl-peptide + H2O → formate + H+ + methionyl-peptide | cytosol | 3.5.1.88 | PDF | -
diphospho-myo-inositol-polyphosphate diphosphohydrolase | diphospho-myo-inositol-polyphosphate + H2O → H+ + myo-inositol-polyphosphate + Pi | cytosol | 3.6.1.52 | NUDT10 or NUDT4 or NUDT11 or NUDT3 | -
GTP:5-hydroxy-L-lysine O-phosphotransferase | GTP + L-hydroxylysine ⇌ GDP + 5-Phosphonooxy-L-lysine | cytosol | 2.7.1.81 | HYKK | -
(5R)-5-phosphooxy-L-lysine phosphate-lyase (deaminating | H2O + 5-Phosphonooxy-L-lysine → 2-aminoadipate 6-semialdehyde + H+ + NH3 + Pi | cytosol | 4.2.3.134 | PHYKPL | -
acyloxyacyl hydrolase | 3-(acyloxy)acyl group of bacterial toxin + 2 H2O → 3-hydroxyacyl group of bacterial toxin + 2 H+ + 2 fatty acid pool | cytosol | 3.1.1.77 | AOAH | -
beta-D-Glucosyl-2-coumarinate glucohydrolase | cis-beta-D-glucosyl-2-hydroxycinnamate + H2O → cis-2-hydroxycinnamate + glucose + H+ | cytosol | 3.2.1.21 | GBA3 | -
beta-galactosidase (lactose-6-phosphate) | H2O + lactose-6-phosphate → lactose + Pi | extracellular | 3.2.1.23 | LCT and GLB1L and GLB1 and TMPPE | 3109378
N-acetyl-L-glutamate-5-semialdehyde:NADP+ 5-oxidoreductase (phosphrylating) | H+ + N-acetyl-L-glutamate-5-phosphate + NADPH → N-acetyl-L-glutamate 5-semialdehyde + NADP+ + Pi | mitochondria | 1.2.1.41 | ALDH18A1 | -
2-phosphoglycolate phosphohydrolase | 2-phosphoglycolate + H2O → glycolate + Pi | cytosol | 3.1.3.18 | PGP | -
CTP:choline-phosphate cytidylyltransferase | CTP + H+ + N-trimethyl-2-aminoethylphosphonate → CMP-N-trimethyl-2-aminoethylphosphonate + PPi | cytosol | 2.7.7.15 | PCYT1B or PCYT1A | -
CTP:ethanolamine-phosphate cytidylyltransferase | 2-aminoethylphosphonate + CTP + H+ → CMP-2-aminoethylphosphonate + PPi | cytosol | 2.7.7.14 | PCYT2 | -
retinyl-palmitate palmitohydrolase | H2O + retinyl palmitate → H+ + palmitate + retinol | extracellular | - | CLPS | 10769148, 8017323
primary-amine oxidase (N-methylputrescine) | N-methylputrescine + O2 → 1-methylpyrrolinium + H+ + H2O2 + NH3 | cytosol | 1.4.3.21, 1.4.3.22 | AOC1 or AOC3 or AOC2 | -
Aldehyde:NAD+ oxidoreductase | H2O + NAD+ + perillyl aldehyde → 2 H+ + NADH + perillic acid | cytosol | 1.2.1.3 | ALDH3A2 or ALDH2 or ALDH1B1 or ALDH9A1 or ALDH7A1 | -
Aldehyde:NAD+ oxidoreductase | H2O + NAD+ + perillyl aldehyde → 2 H+ + NADH + perillic acid | mitochondria | 1.2.1.4, 1.2.1.5 | ALDH2 or ALDH1B1 or ALDH7A1 | -
trans-2-Methyl-5-isopropylhexa-2,5-dienoyl-CoA hydro-lyase | H2O + trans-2-methyl-5-isopropylhexa-2,5-dienoyl-CoA → 3-hydroxy-2,6-dimethyl-5-methylene-heptanoyl-CoA | mitochondria | 4.2.1.18 | AUH | -
trans-2-Methyl-5-isopropylhexa-2,5-dienoyl-CoA hydro-lyase | H2O + trans-2-methyl-5-isopropylhexa-2,5-dienoyl-CoA → 3-hydroxy-2,6-dimethyl-5-methylene-heptanoyl-CoA | peroxisome | 5.3.3.-, 5.3.3.8 | ECH1 or EHHADH | -
3-hydroxy-2,6-dimethyl-5-methylene-heptanoyl-CoA hydro-lyase | cis-2-methyl-5-isopropylhexa-2,5-dienoyl-CoA + H2O → 3-hydroxy-2,6-dimethyl-5-methylene-heptanoyl-CoA | mitochondria | 4.2.1.18 | AUH | -
3-hydroxy-2,6-dimethyl-5-methylene-heptanoyl-CoA hydro-lyase | cis-2-methyl-5-isopropylhexa-2,5-dienoyl-CoA + H2O → 3-hydroxy-2,6-dimethyl-5-methylene-heptanoyl-CoA | peroxisome | 4.2.1.17 | ECH1 or EHHADH | -
P1,P4-bis(5'-adenosyl)-tetraphosphate adenylohydrolase | H2O + P1,P4-bis(5-adenosyl)-tetraphosphate → AMP + ATP + 2 H+ | cytosol | 3.6.1.17 | NUDT2 | -
(5-glutamyl)-peptide:amino-acid 5-glutamyltransferase | gamma-glutamyl-beta-cyanoalanine + H2O → glutamate + H+ + L-3-cyanoalanine | extracellular | 2.3.2.2 | GGT5 or GGT1 or GGTLC2 or GGT7 or GGT6 or GGTLC3 | 1968061
gamma-glutamyl-beta-aminopropiononitrile amidohydrolase | glutamate + 2 H+ + L-3-cyanoalanine → CO2 + gamma-glutamyl-3-aminopropiononitrile + H2O | extracellular | 2.3.2.2 | GGT5 or GGT1 or GGTLC2 or GGT7 or GGT6 or GGTLC3 | 1968061
glucuronosyltransferase (4-hydroxy-all-trans-retinyl-acetate) | 4-hydroxy-all-trans-retinyl-acetate + UDP-glucuronate → H+ + rac-4-hydroxy-4-O-(beta-D-glucuronide)-all-trans-retinyl-acetate + UDP | cytosol | 2.4.1.17 | UGT2B10 or UGT2A3 or UGT2B28 or UGT3A1 or UGT2B4 or UGT1A6 or UGT3A2 or UGT2B7 or UGT2A1 or UGT2B15 or UGT2B17 or UGT2B11 or UGT1A5 or UGT1A9 or UGT1A1 or UGT1A8 or UGT1A10 or UGT1A3 or UGT1A7 or UGT1A4 | 10702251
glucuronosyltransferase (4-hydroxy-all-trans-retinyl-acetate) | 4-hydroxy-all-trans-retinyl-acetate + UDP-glucuronate → H+ + rac-4-hydroxy-4-O-(beta-D-glucuronide)-all-trans-retinyl-acetate + UDP | endoplasmic reticulum | 2.4.1.17 | UGT2B10 or UGT2A3 or UGT2B28 or UGT3A1 or UGT2B4 or UGT1A6 or UGT3A2 or UGT2B7 or UGT2A1 or UGT2B15 or UGT2B17 or UGT2B11 or UGT1A5 or UGT1A9 or UGT1A1 or UGT1A8 or UGT1A10 or UGT1A3 or UGT1A7 or UGT1A4 | 10702251
5-methyltetrahydrofolate-homocysteine methyltransferase (selenohomocysteine) | 5-methyltetrahydropteroyltri-L-glutamate + selenohomocysteine → selenomethionine + tetrahydropteroyltri-L-glutamate | cytosol | 2.1.1.13 | MTR | -
Formation of Alanylalanine | ATP + 2 D-alanine → ADP + H+ + Pi + D-alanyl-D-alanine | cytosol | 6.3.2.4 | - | -
glutathione:insulin oxidoreductase | 2 GSH + insulin-(SS) → GSSG + Insulin-(SH)2 | cytosol | 5.3.4.1 | PDIA5 or PDIA6 or PDIA4 or TMX3 or PDIA3 or P4HB | -
NAD(P)H dehydrogenase (quinone) (1,4-benzoquinone) | H+ + NADH + 1,4-benzoquinone → NAD+ + hydroquinone | nucleus | 1.1.1.328, 1.11.1.1, 1.6.5.2 | ADH4 | -
NAD(P)H dehydrogenase (quinone) (1,4-benzoquinone) | H+ + NADH + 1,4-benzoquinone → NAD+ + hydroquinone | cytosol | 1.1.1.328, 1.11.1.1, 1.6.5.2 | ADH4 | -
hydroxyacid-oxoacid transhydrogenase ((S)-3-hydroxybutanoate) | AKG + (S)-3-hydroxybutanoate → acetoacetate + (R)-2-hydroxyglutarate | mitochondria | 1.1.99.24 | ADHFE1 | -
S-(hydroxymethyl)glutathione dehydrogenase (NADP(+)) | hydroxymethylglutathione + NADP+ → formylglutathione + H+ + NADPH | cytosol | 1.1.1.284 | ADH5 | -
O-acetyl-ADP-ribose deacetylase (2-O-acetyl-ADP-D-ribose) | H2O + 2-O-acetyl-ADP-D-ribose → acetate + ADP-ribose + H+ | nucleus | 3.1.1.106 | MACROD2 or MACROD1 or OARD1 | -
NAD(+) glycohydrolase (alpha-NAD(+)) | H2O + alpha-NAD(+) → ADP-ribose + H+ + nicotinamide | nucleus | 3.2.2.- | MACROD2 or MACROD1 or OARD1 | -
O-acetyl-ADP-ribose deacetylase (3-O-acetyl-ADP-D-ribose) | H2O + 3-O-acetyl-ADP-D-ribose → acetate + ADP-ribose + H+ | nucleus | 3.1.1.106 | MACROD1 | -
UbiA prenyltransferase domain-containing protein 1 (menadiol) | 2-Trans,6-Trans,10-Trans-Geranylgeranyl Diphosphate + menadiol → PPi + menaquinol-4 | cytosol | - | UBIAD1 | -
UbiA prenyltransferase domain-containing protein 1 (menadiol) | 2-Trans,6-Trans,10-Trans-Geranylgeranyl Diphosphate + menadiol → PPi + menaquinol-4 | endoplasmic reticulum | - | UBIAD1 | -
UbiA prenyltransferase domain-containing protein 1 (menadiol) | 2-Trans,6-Trans,10-Trans-Geranylgeranyl Diphosphate + menadiol → PPi + menaquinol-4 | Golgi apparatus | - | UBIAD1 | -
UbiA prenyltransferase domain-containing protein 1 (menadiol) | 2-Trans,6-Trans,10-Trans-Geranylgeranyl Diphosphate + menadiol → PPi + menaquinol-4 | nucleus | - | UBIAD1 | -
ATP:phosphorylase-b phosphotransferase | 2 [phosphorylase B] + 4 ATP → [phosphorylase A] + 4 ADP | cytosol | 2.7.11.19 | (PHKA1 and PHKB and PHKG1) or PHKA2 or CALM2 or PHKG2 or CALM3 or CALM1 | -
[Phosphorylase a] phosphohydrolase | [phosphorylase A] + 4 H2O → 2 [phosphorylase B] + 4 H+ + 4 Pi | cytosol | 3.1.3.17 | - | -
ATP:myosin-light-chain O-phosphotransferase | [myosin light chain] + ATP → [myosin light chain]-phosphate + ADP | cytosol | 2.7.11.18 | MYLK or MYLK2 or MYLK3 or MYLK4 | -
[Myosin-light-chain]-phosphate phosphohydrolase | [myosin light chain]-phosphate + H2O → [myosin light chain] + H+ + Pi | cytosol | 3.1.3.53 | - | -
[Pyruvate dehydrogenase (lipoamide)]-phosphate phosphohydrolase | [pyruvate dehydrogenase (acetyl transferring)]-phosphate + H2O → [pyruvate dehydrogenase (acetyl transferring)] + Pi | cytosol | 3.1.3.43 | PDP1 or PDP2 | -
ATP:[pyruvate dehydrogenase (lipoamide)] phosphotransferase | [pyruvate dehydrogenase (acetyl transferring)] + ATP → [pyruvate dehydrogenase (acetyl transferring)]-phosphate + ADP + H+ | cytosol | 2.7.11.2 | PDK4 or PDK2 or PDK3 or PDK1 | -
Vitamin K:oxidized-dithiothreitol oxidoreductase | H2O + oxidized dithiothreitol + vitamin K → dithiothreitol + vitamin K epoxide | cytosol | 1.17.4.4 | VKORC1 | -
selenocysteine lyase (dithiothreitol) | dithiothreitol + selenocysteine → alanine + H+ + oxidized dithiothreitol + selenide | cytosol | 4.4.1.16 | SCLY | -